snu13b (ZFIN:ZDB-GENE-030131-9670)
GO-CAM causal activity model. Organism: Danio rerio.

Annotated activities:
- snu13b acts causally upstream of or within somite development [mutant phenotype: PMID 23942517]